Functional roles, each with the reactions it catalyses.

2-ketoglutaric semialdehyde dehydrogenase (EC 1.2.1.26)
  H2O + NADP + 2,5-Dioxopentanoate => NADPH + 2-Oxoglutarate + 2 H+ (rxn00196)
Xylose isomerase (EC 5.3.1.5)
  D-Glucose <=> D-Fructose (rxn00223)
  Xylose <=> D-Lyxulose (rxn01044)
D-xylose 1-dehydrogenase (EC 1.1.1.175)
  NAD + Xylose <=> NADH + H+ + D-Xylonolactone (rxn01041)
Xylonolactonase (EC 3.1.1.68)
  H2O + D-Xylonolactone => H+ + D-Xylonate (rxn01751)
Xylonate dehydratase (EC 4.2.1.82)
  D-Xylonate => H2O + 2-Dehydro-3-deoxy-D-pentonate (rxn01753)
Xylulose kinase (EC 2.7.1.17)
  ATP + D-Lyxulose <=> ADP + H+ + D-Xylulose5-phosphate (rxn01199)
D-xylose transport ATP-binding protein XylG
  H2O [inside] + ATP [inside] + Xylose [outside] => ADP [inside] + Phosphate [inside] + H+ [inside] + Xylose [inside] (rxn05167)
Xylose ABC transporter, periplasmic xylose-binding protein XylF
  H2O [inside] + ATP [inside] + Xylose [outside] => ADP [inside] + Phosphate [inside] + H+ [inside] + Xylose [inside] (rxn05167)
Xylose ABC transporter, permease protein XylH
  H2O [inside] + ATP [inside] + Xylose [outside] => ADP [inside] + Phosphate [inside] + H+ [inside] + Xylose [inside] (rxn05167)
D-xylose proton-symporter XylE
  H+ [outside] + Xylose [outside] <=> H+ [inside] + Xylose [inside] (rxn05671)
D-xylose proton-symporter XylT
  H+ [outside] + Xylose [outside] <=> H+ [inside] + Xylose [inside] (rxn05671)
Xyloside transporter XynT
  H+ [outside] + Xylose [outside] <=> H+ [inside] + Xylose [inside] (rxn05671)

The SEED subsystem above is Xylose utilization.
Class: Carbohydrates > Monosaccharides